Cdc26: innate immunity interactions
Curated in InnateDB. Organism: Mus musculus.

- Cdc26 interacts with Irf8 (physical association; Cdc26 dna). chromatin immunoprecipitation array, macrophage, ascites, PMID 21731497